MNXR197252: phenylpyruvate keto-enol-isomerase

Reaction: 2-Hydroxy-3-phenylpropenoate = H(+) + 3-phenylpyruvate
Mass and charge balanced.
Compounds:
- 2-Hydroxy-3-phenylpropenoate (MNXM1371228; keggC:C02763), C9H8O3, charge 0, SMILES O=C(O)/C(O)=C/C1=CC=CC=C1
- H(+) (MNXM1; mnx:PROTON), H, charge 1, SMILES [H+]
- 3-phenylpyruvate (MNXM730221; chebi:18005), C9H7O3, charge -1, SMILES O=C([O-])C(=O)CC1=CC=CC=C1
EC numbers: 5.3.2.1 (phenylpyruvate tautomerase)

The same reaction in each source database:
- KEGG R01378 (phenylpyruvate keto-enol-isomerase): Phenylpyruvate <=> 2-Hydroxy-3-phenylpropenoate
- MetaCyc PHENYLPYRUVATE-TAUTOMERASE-RXN: 3-phenyl-2-oxopropanoate <=> enol-phenylpyruvate
- VMH HMR_6727: keto-phenylpyruvate => Enol-phenylpyruvate
